RHEA:22892: methylenetetrahydrofolate dehydrogenase (NAD(+))

Enzyme classification: EC 1.5.1.15, methylenetetrahydrofolate dehydrogenase (NAD(+))
Equation: (6R)-5,10-methylene-5,6,7,8-tetrahydrofolate + NAD(+) = (6R)-5,10-methenyltetrahydrofolate + NADH
Left side:
- (6R)-5,10-methylene-5,6,7,8-tetrahydrofolate [(6R)-5,10-methylenetetrahydrofolate(2−)]: CHEBI:15636; formula C20H21N7O6, charge -2; SMILES Nc1nc2c(c(=O)[nH]1)N1CN(c3ccc(C(=O)N[C@@H](CCC(=O)[O-])C(=O)[O-])cc3)C[C@H]1CN2
- NAD(+) [NAD(1−)]: CHEBI:57540; formula C21H26N7O14P2, charge -1; SMILES NC(=O)c1ccc[n+]([C@@H]2O[C@H](COP(=O)([O-])OP(=O)([O-])OC[C@H]3O[C@@H](n4cnc5c(N)ncnc54)[C@H](O)[C@@H]3O)[C@@H](O)[C@H]2O)c1
Right side:
- (6R)-5,10-methenyltetrahydrofolate: CHEBI:57455; formula C20H20N7O6, charge -1; SMILES Nc1nc2c(c(=O)[nH]1)[N+]1=CN(c3ccc(C(=O)N[C@@H](CCC(=O)[O-])C(=O)[O-])cc3)C[C@H]1CN2
- NADH [NADH(2−)]: CHEBI:57945; formula C21H27N7O14P2, charge -2; SMILES NC(=O)C1=CN([C@@H]2O[C@H](COP(=O)([O-])OP(=O)([O-])OC[C@H]3O[C@@H](n4cnc5c(N)ncnc54)[C@H](O)[C@@H]3O)[C@@H](O)[C@H]2O)C=CC1
Reaction SMILES (left to right): [H][C@]12CNC3=C(C(=O)NC(N)=N3)N1CN(C1=CC=C(C(=O)N[C@@H](CCC(=O)[O-])C(=O)[O-])C=C1)C2.NC(=O)C1=CC=C[N+]([C@@H]2O[C@H](COP(=O)([O-])OP(=O)([O-])OC[C@H]3O[C@@H](N4C=NC5=C4N=CN=C5N)[C@H](O)[C@@H]3O)[C@@H](O)[C@H]2O)=C1>>[H][C@]12CNC3=C(C(=O)NC(N)=N3)/[N+]1=C/N(C1=CC=C(C(=O)N[C@@H](CCC(=O)[O-])C(=O)[O-])C=C1)C2.NC(=O)C1=CN([C@@H]2O[C@H](COP(=O)([O-])OP(=O)([O-])OC[C@H]3O[C@@H](N4C=NC5=C4N=CN=C5N)[C@H](O)[C@@H]3O)[C@@H](O)[C@H]2O)C=CC1
Status: approved, chemically balanced.
Gene Ontology function: GO:0004487 methylenetetrahydrofolate dehydrogenase (NAD+) activity
Cross-references: MetaCyc 1.5.1.15-RXN; Reactome R-HSA-6801328.2; KEGG R01218

Enzymes curated in Swiss-Prot (12 proteins, 10 organisms):
- Homo sapiens (Human): MTHFD2, Bifunctional methylenetetrahydrofolate dehydrogenase/cyclohydrolase, mitochondrial (P13995; experimental; PMID:16100107, PMID:8218174); MTHFD2L, Bifunctional methylenetetrahydrofolate dehydrogenase/cyclohydrolase 2, mitochondrial (Q9H903; by similarity)
- Mus musculus (Mouse): Mthfd2l, Bifunctional methylenetetrahydrofolate dehydrogenase/cyclohydrolase 2, mitochondrial (D3YZG8; by similarity); Mthfd2, Bifunctional methylenetetrahydrofolate dehydrogenase/cyclohydrolase, mitochondrial (P18155; experimental; PMID:2647744, PMID:3487546)
- Rattus norvegicus (Rat): Mthfd2l, Bifunctional methylenetetrahydrofolate dehydrogenase/cyclohydrolase 2, mitochondrial (D3ZUA0; experimental; PMID:24733394)
- Saccharomyces cerevisiae (strain ATCC 204508 / S288c) (Baker's yeast): MTD1, Methylenetetrahydrofolate dehydrogenase [NAD(+)] (Q02046; physiological direction left-to-right; experimental; PMID:8416923)
- Bos taurus (Bovine): MTHFD2, Bifunctional methylenetetrahydrofolate dehydrogenase/cyclohydrolase, mitochondrial (Q0P5C2; by similarity)
- Callithrix jacchus (White-tufted-ear marmoset) (Simia Jacchus): MTHFD2L, Bifunctional methylenetetrahydrofolate dehydrogenase/cyclohydrolase 2, mitochondrial (F6ZFR0; by similarity)
- Dictyostelium discoideum (Social amoeba): thfA, Methylenetetrahydrofolate dehydrogenase [NAD(+)] (Q86KU6)
- Drosophila melanogaster (Fruit fly): Nmdmc, Bifunctional methylenetetrahydrofolate dehydrogenase/cyclohydrolase, mitochondrial (Q04448)
- Gallus gallus (Chicken): MTHFD2, Bifunctional methylenetetrahydrofolate dehydrogenase/cyclohydrolase, mitochondrial (Q5ZKA5; by similarity)
- Schizosaccharomyces pombe (strain 972 / ATCC 24843) (Fission yeast): mtd1, Methylenetetrahydrofolate dehydrogenase [NAD(+)] (Q9P786)

Literature: PMID:10933503, PMID:21163947, PMID:4153026
